Curated chemical-gene interactions, Comparative Toxicogenomics Database
Organism: Cavia porcellus

The compound results in decreased activity of protein:
- ALOX5 (PMID 1318347)

Compound: N-(3-phenoxycinnamyl)acetohydroxamic acid (MeSH C056614)
